Curated chemical-gene interactions, Comparative Toxicogenomics Database
Organism: Homo sapiens

The compound results in decreased expression of protein:
- CDK4, CDKN1B (PMID 15733867)

The compound results in increased expression of protein:
- CDKN1A (PMID 15733867)

The compound results in decreased phosphorylation of protein:
- RB1 (PMID 15733867)

Compound: BL1521 (MeSH C492810)
